Pathway figure: PI3K/AKT/mTOR signalling pathway
Paper: Roles of the PI3K/AKT/mTOR signalling pathways in neurodegenerative diseases and tumours. Fei Xu, et al. Cell Biosci. 2020;10:54. PMC7110906, F1
Candidate Homo sapiens genes, from OCR of the figure and alias matching: PDK1, PTEN, MTOR, DEPTOR, MDM2, BAD, ELF3

Caption: Overview of the PI3K/AKT/mTOR signalling pathway
